Nitrogen metabolism in Streptomyces griseus subsp. griseus (strain JCM 4626 / CBS 651.72 / NBRC 13350 / KCC S-0626 / ISP 5235)

Class: Nitrogen metabolism

Member: Peroxynitrite isomerase, gene SGR_442, UniProt B1VQH0, EC 5.99.-.-
  peroxynitrite => nitrate [RHEA:63116]
  Cofactors: heme b
  Function: Heme-binding protein able to scavenge peroxynitrite and to protect free L-tyrosine against peroxynitrite-mediated nitration, by acting as a peroxynitrite isomerase that converts peroxynitrite to nitrate. Therefore, this protein likely plays a role in peroxynitrite sensing and in the detoxification of reactive nitrogen and oxygen species (RNS and ROS, respectively). Is able to bind nitric oxide (NO) in vitro, but may act as a sensor of peroxynitrite levels in vivo.
  Evidence for the pathway: by sequence model
